CDP-2,3-bis-(O-phytanyl)-sn-glycerol (cpd31238) in ModelSEED biochemistry

formula C52H99N3O13P2, charge -2, mass 1037.681; SMILES CC(C)CCCC(C)CCCC(C)CCCC(C)CCOC[C@@H](COP(=O)([O-])OP(=O)([O-])OC[C@H]1O[C@@H](n2ccc(N)nc2=O)[C@H](O)[C@@H]1O)OCCC(C)CCCC(C)CCCC(C)CCCC(C)C; InChIKey JXITWCJAPKTFER-DNLMLEHESA-L

KEGG C20627

Consumed in:
- L-Serine + CDP-2,3-bis-(O-phytanyl)-sn-glycerol <=> CMP + H+ + 2,3-Bis-(O-phytanyl)-sn-glycero-1-phospho-L-serine (rxn40238)
- Inositol 3-phosphate + CDP-2,3-bis-(O-phytanyl)-sn-glycerol <=> CMP + H+ + 1-Archaetidyl-1D-myo-inositol 3-phosphate (rxn40258, EC 2.7.8.39)